Source: MetaCyc pathway diagram

Processes:
1. trans-resveratrol + SAM => 3-methoxy-4',5-dihydroxy-trans-stilbene + H+ + SAH
   catalysed by: resveratrol 3,5-O-dimethyltransferase
2. SAM + 3-methoxy-4',5-dihydroxy-trans-stilbene => pterostilbene + H+ + SAH
   catalysed by: resveratrol 3,5-O-dimethyltransferase

This is the pathway pterostilbene biosynthesis

Identifier: PWY-6665
